Data on one enzyme class from the literature (BRENDA) (part 4 of 9)

Cofactors:
- GroES encapsulates substrate protein; Escherichia coli [Tehver 2008]
- ATP; Chlamydomonas reinhardtii, Arabidopsis thaliana [Zhao 2018a]
- GroES; Escherichia coli, Chlamydia trachomatis [Yan 2018, Illingworth 2017, Yamamoto 2016, Wang 2018, Singh 2020]
- GroES (GroE consists of the GroEL complex, an (alpha7)2 homoligomer with a dual-ring topology, and its homoheptameric cofactor, GroES, which acts as a lid for the GroEL folding chamber); Escherichia coli [Dalton 2015]
- GroES (GroEL and its bound cofactor GroES undergo an ATP-regulated interaction cycle that serves to close and open the folding cage. In the asymmetric reaction mode, only one ring of GroEL is GroES bound and the two rings function sequentially, coupled by negative allostery. In the symmetric mode, both GroEL rings are GroES bound and are folding active simultaneously. GroEL:GroES stoichiometry calculation: symmetric GroEL:GroES2 complexes are substantially populated only in the presence of non-foldable model proteins, such as alpha-lactalbumin and alpha-casein, which overstimulate the GroEL ATPase and uncouple the negative GroEL inter-ring allostery. In contrast, asymmetric complexes are dominant both in the absence of substrate and in the presence of foldable substrate proteins. Upon binding of ATP to GroEL, GroES caps the GroEL ring that holds the substrate (cis-ring), resulting in its displacement into an enclosed chamber large enough for proteins up to 60 kDa); Escherichia coli [Haldar 2015]
- GroES (GroES decreases the ATP hydrolysis rate of GroEL by 50% and exerts a greater inhibitory effect on GroELSR than GroEL, as it decreases ATP hydrolysis activity of GroELSR to 5-10% of the intrinsic rate of GroELSR. Interaction analysis between the single-ring GroELSR mutants and GroES, GroES cycles between association with and dissociation off the single-ring GroELSR variants. The diminished ATPase activity of the GroELSReGroES system is due to formation of a highly stable GroELSReGroES complex with a half life t1/2 of about 300 min); Escherichia coli [Illingworth 2015]
- GroES (GroES forms a lid over the chamber, and in doing so dislodges bound substrate into the chamber, thereby allowing non-native proteins to fold in isolation. GroES also modulates allosteric transitions of the enzyme); Escherichia coli [Boshoff 2015]
- GroES (cofactor. ATP- and GroES-induced confinement within the GroEL cavity remodels bound polypeptides by causing expansion (or racking) of some regions and compaction of others, most notably, the hydrophobic core); Escherichia coli [Kim 2010]
- GroES (the GroEL-GroES chaperonin machine is a nano-cage for protein folding, the apical GroEL domain (residues191-376) binds cofactor GroES. GroES is a dome-shaped heptameric ring of about 10 kDa subunits, binds to the ends of the GroEL cylinder, forming the cage in which the substrate protein is encapsulated for folding); Escherichia coli [Hayer-Hartl 2016]

Metals and ions:
- in the presence of Cd2+, Ba2+, Ca2+ or Sr2+, little ATPase activity occurrs. Little activity is found in the presence of Na+ or Li+; Pyrococcus furiosus [Chen 2009]
- recombinant enzyme remains active in high ionic strength; Pyrococcus furiosus [Luo 2009]
- Ca2+ (is found to protect against proteolysis of a form of GroEL, ox-GroEL, prepared by exposing GroEL to hydroxide peroxide, induces a conformational change); Escherichia coli [Melkani 2008]
- Co2+ (2 mM, 41% of activity with Mg2+); Escherichia coli [Melkani 2003]
- Co2+ (Pf Cpn shows increased ATPase activity in the presence of either Co2+ or Mn2+); Pyrococcus furiosus [Luo 2009]
- Co2+ (Ta-cpn R1 hydrolyzes ATP in the presence of Co2+, Mn2+, or Mg2+. ATPase activity of the monomeric enzyme is the highest in the presence of Co2+); Thermoplasma acidophilum [Noi 2009]
- Co2+ (Ta-cpn beta1 shows ATPase activity in the presence of Co2+. A weak ATPase activity is observed in the presence of Mn2+ or Mg2+); Thermoplasma acidophilum [Noi 2009]
- Co2+ (divalent cation required for ATP hydrolysis, mediate nucleoside triphosphate-dependent refolding of malate dehydrogenase); Thermoplasma acidophilum [Hirai 2008]
- Co2+ (relatively low ATPase activity in presence of Co2+ or Mn2+); Pyrococcus furiosus [Chen 2009]
- Cs+ (1 mM, 81% of K+ activation); Allochromatium vinosum [Torres-Ruiz 1992]
- K+ (1 mM, 100fold activation in the absence of Cpn10, half-maximal rate at 0.080 mM K+); Escherichia coli [Viitanen 1990]
- K+ (100 mM used in assay conditions); Pseudomonas phage EL [Semenyuk 2015]
- K+ (2fold activation in the absence of Cpn10); Allochromatium vinosum [Torres-Ruiz 1992]
- K+ (2fold activation with 25 mM KCl); Pisum sativum [Viitanen 1995]
- K+ (50 mM used in assay conditions); Thermoplasma acidophilum [Shoemark 2018]
- K+ (at a concentration of 1 mM ATP, the ATPase rate of the enzyme measured at 10 mM KCl is about 50% lower than in the presence of 100 mM KCl); Pseudomonas phage EL [Bracher 2020]
- K+ (essential for hydrolysis of ATP, ATPase activity is barely retained in the absence of K+); Escherichia coli [Chen 2011]
- K+ (required for activity, maximal activity at 2 mM); Escherichia coli [Melkani 2003]
- K+ (required for activity, no activity below 10 mM, maximal activity at 600 mM); Methanococcus maripaludis [Kusmierczyk 2003b]
- K+ (required for hydrolysis); Saccharolobus solfataricus [Guagliardi 1994]
- K+ (strong ATPase activity in presence of K+, optimal concentration: 2 M); Pyrococcus furiosus [Chen 2009]
- K+ (strong activation of CTT complex, almost no activity at 800 mM, maximal activity above 3.2 M); Haloferax volcanii [Large 2002]
- KCl (50-500 mM, stimulates ATPase activity. ATPase activity decreases significantly at higher KCl concentrations (1-2 M)); Pyrococcus furiosus [Luo 2009]
- Li+ (1 mM, 74% of K+ activation); Allochromatium vinosum [Torres-Ruiz 1992]
- Mg2+ (10 mM used in assay conditions); Pseudomonas phage EL [Semenyuk 2015]
- Mg2+ (2 mM used in assay conditions); Arabidopsis thaliana [Mao 2015]
- Mg2+ (20 mM used in assay conditions); Thermoplasma acidophilum [Shoemark 2018]
- Mg2+ (ATPase activity depends on K+ and Mg2+, optimal concentration: 5-7.5 mM Mg2+); Pyrococcus furiosus [Chen 2009]
- Mg2+ (ATPase activity of Pf Cpn is dependent on Mg2+ with uniform activity from 1 to 50 mM); Pyrococcus furiosus [Luo 2009]
- Mg2+ (Ta-cpn R1 hydrolyzes ATP in the presence of Co2+, Mn2+, or Mg2+); Thermoplasma acidophilum [Noi 2009]
- Mg2+ (Ta-cpn beta1 shows ATPase activity in the presence of Co2+. A weak ATPase activity is observed in the presence of Mn2+ or Mg2+); Thermoplasma acidophilum [Noi 2009]
- Mg2+ (absolutely required for activity of CTT complex); Haloferax volcanii [Large 2002]
- Mg2+ (half maximal ATPase activation at 2.6 mM); Escherichia coli [Diamant 1995]
- Mg2+ (highest ATP hydrolysis activity, mediate ATP-dependent refolding of malate dehydrogenase and green fluorescent protein, suppression of rhodanese and luciferase thermal aggregation); Thermoplasma acidophilum [Hirai 2008]
- Mg2+ (is found to protect against proteolysis of a form of GroEL, ox-GroEL, prepared by exposing GroEL to hydroxide peroxide, induces a conformational change); Escherichia coli [Melkani 2008]
- Mg2+ (required); Mycoplasma gallisepticum, Escherichia coli, Arabidopsis thaliana, Chlamydomonas reinhardtii [Tan 2015, Illingworth 2015, Melkani 2012, Skjaerven 2015, Koike-Takeshita 2014, Saibil 2013, Dalton 2015, Hayer-Hartl 2016, Zhao 2018a]
- Mg2+ (required for activity, maximal activity at 2 mM); Escherichia coli [Melkani 2003]
- Mg2+ (required for activity, similar activation between 1 and 50 mM); Methanococcus maripaludis [Kusmierczyk 2003b]
- Mg2+ (the presence of either free MgCl2 or Mg-ATP is essential for the ATPase activity of the enzyme. There is significant enhancement in the chaperonin activity in presence of buffer containing (NH4)2SO4/MgCl2); Escherichia coli [Puri 2019]
- Mn2+ (2 mM, 64% of activity with Mg2+); Escherichia coli [Melkani 2003]
- Mn2+ (Pf Cpn shows increased ATPase activity in the presence of either Co2+ or Mn2+); Pyrococcus furiosus [Luo 2009]
- Mn2+ (Ta-cpn R1 hydrolyzes ATP in the presence of Co2+, Mn2+, or Mg2+); Thermoplasma acidophilum [Noi 2009]
- Mn2+ (Ta-cpn beta1 shows ATPase activity in the presence of Co2+. A weak ATPase activity is observed in the presence of Mn2+ or Mg2+); Thermoplasma acidophilum [Noi 2009]
- Mn2+ (divalent cation required for ATP hydrolysis, mediate ATP-dependent refolding of malate dehydrogenase and green fluorescent protein, suppression of rhodanese and luciferase thermal aggregation, increased substrate protein binding of Ta-cpn alpha); Thermoplasma acidophilum [Hirai 2008]
- Mn2+ (half maximal ATPase activation at 2.3 mM); Escherichia coli [Diamant 1995]
- Mn2+ (is found to protect against proteolysis of a form of GroEL, ox-GroEL, prepared by exposing GroEL to hydroxide peroxide, induces a conformational change); Escherichia coli [Melkani 2008]
- Mn2+ (relatively low ATPase activity in presence of Co2+ or Mn2+); Pyrococcus furiosus [Chen 2009]
- Na+ (1 mM, 87% of K+ activation); Allochromatium vinosum [Torres-Ruiz 1992]
- NaCl (50-500 mM, stimulates ATPase activity. The enzyme maintains full ATPase activity up to 2 M); Pyrococcus furiosus [Luo 2009]
- NH4+ (200 mM, approx. 40% of activity with 200 mM KCl); Methanococcus maripaludis [Kusmierczyk 2003b]
- NH4+ (can fully substitute for K+); Escherichia coli [Melkani 2003]
- NH4+ (strong ATPase activity in presence of NH4+); Pyrococcus furiosus [Chen 2009]
- NH4Cl (50-500 mM, stimulate ATPase activity. The enzyme maintains full ATPase activity up to 2 M); Pyrococcus furiosus [Luo 2009]
- Ni2+ (2 mM, 29% of activity with Mg2+); Escherichia coli [Melkani 2003]
- Ni2+ (is found to protect against proteolysis of a form of GroEL, ox-GroEL, prepared by exposing GroEL to hydroxide peroxide, induces a conformational change); Escherichia coli [Melkani 2008]
- Rb+; Escherichia coli [Viitanen 1990]
- Rb+ (can fully substitute for K+); Escherichia coli [Melkani 2003]
- Zn2+ (His45, Cys51, and Cys53 make up an oxidation-sensitive zinc-binding site that may donate the bound metal to a zinc acceptor. Wild-type HpGroES binds two Zn2+ per monomer, HpGroESDELTAMBD (MBD i.e. metal-binding domain) contains 0.71 per monomer. H45A, C51A, and C53A decreased to 0.3-0.5 Zn2+ per monomer. The double-cysteine mutant (C51A/C53A) gives only 0.12 Zn2+ per monomer); Helicobacter pylori [Cun 2010]
- Zn2+ (is found to protect against proteolysis of a form of GroEL, ox-GroEL, prepared by exposing GroEL to hydroxide peroxide, induces a conformational change); Escherichia coli [Melkani 2008]

Activators (+):
- binding of ADP to at least 2 subunits of a ring is regquired for GroES binding, ATP binding to at least 4 subunits is required to drive productive refolding; Escherichia coli [Chapman 2008]
- conformational state allosteric interactions control speed of chaperonin cycle; Escherichia coli [Grason 2008]
- nonfolded protein substrate binding-induced stimulation of ATPase activity; Escherichia coli [Danziger 2006]
- protein substrate binding activates ATPase hydrolysis in 3-5 M Gdn-HCl; Pyrococcus furiosus [Luo 2009]
- (NH4)2SO4 (there is significant enhancement in the chaperonin activity in presence of buffer containing (NH4)2SO4/MgCl2); Escherichia coli [Puri 2019]
- ammonium sulfate (optimal functionality of MmGroEL/GroES and its ability to encapsulate larger proteins, such as malate dehydrogenase, requires the presence of ammonium sulfate in vitro); Methanosarcina mazei [Figueiredo 2004]
- ATP (ATP is an allosteric ligand for GroEL, its binding promoting both cooperative (intra-ring) and anti-cooperative (inter-ring) actions. ATP serves as a substrate, undergoing hydrolysis during the reaction cycle to promote a unidirectional advance of the machine); Escherichia coli [Saibil 2013]
- Co2+; Pyrococcus furiosus, Thermoplasma acidophilum, Methanocaldococcus jannaschii, Pyrococcus horikoshii [Hongo 2006]
- CoA; Bos taurus, Oryctolagus cuniculus [Kubota 1995]
- CoA (4fold increase in activity with equimolar amount of CoA, 2.5fold increase in folding reactions containing tubulin target proteins); Bos taurus [Gao 1994]
- Cpn10; Acetivibrio thermocellus, Saccharomyces cerevisiae, Thermoanaerobacter brockii, Allochromatium vinosum [Cross 1996, Kubota 1995, Truscott 1994, Torres-Ruiz 1992]
- denatured beta actin (4fold increase in ATPase activity at 30°C); Oryctolagus cuniculus [Kubota 1995]
- denatured beta tubulin; Oryctolagus cuniculus [Kubota 1995]
- GroES; Escherichia coli [Higurashi 1999, Ranson 1998]
- GroES (an allosteric effector of ATP hydrolysis. GroES contact leads to large rigid-body apical movements that eject polypeptide into an enclosed folding chamber. Docking of GroES stabilizes the Rs-open state, taking this assembly to a more energetically stable state that is no longer reversible and that is committed to the further large movements to a final energetic minimum that is the fully domed end state); Escherichia coli [Saibil 2013]
- GroES (dependent on substrate if complete chaperonin system GroEL-GroES and ATP is required); Escherichia coli [Chaudhuri 2009]
- K+ (enhances the phosphorylation of enzyme during hydrolysis); Saccharolobus solfataricus [Knapp 1994]
- Mn2+; Pyrococcus furiosus, Thermoplasma acidophilum, Methanocaldococcus jannaschii, Pyrococcus horikoshii [Hongo 2006]
- NaHCO3 (200 mM, 2.15fold increase in activity); Thermus thermophilus [Taguchi H.; Konishi 1991]
- NH4+; Thermoplasma acidophilum [Hirai 2008]
- NH4+ (1 mM, 65% of K+ activation); Allochromatium vinosum [Torres-Ruiz 1992]
- phosducin-like protein 2 (i.e. PLP2, stimulatory cofactor. 30fold stimulation of actin folding); Saccharomyces cerevisiae [McCormack 2009]
- unfolded substrate protein (chaperonin machine enhances hemicycle time and mean residence time set by the rate of ATP hydrolysis by the cis ring); Escherichia coli [Grason 2008]

Inhibitors (-):
- physiological ADP concentration suppresses formation of symmetric complexes; Escherichia coli [Haldar 2015]
- 4-Chloro-7-nitrobenzo-2-oxa-1,3-diazole (0.1 mM, 31% inhibition); Thermus thermophilus [Taguchi H.; Konishi 1991]
- ADP (more than 80% inhibition at 10fold excess of ADP); Escherichia coli [Todd 1994]
- ADP (strongly competitively inhibits PfCPN ATPase activity. Addition of an equimolar amount of ADP results in a 48% inhibition of ATPase activity. When ADP concentration is four times that of ATP, the PfCPN ATPase activity decreases to 10% of that without ADP. Inhibition of PfCPN ATPase decreases its chaperonin activity in protecting lysozyme from heat-induced inactivation); Pyrococcus furiosus [Chen 2009]
- AMP (when AMP concentration is 8 times that of ATP, AMP inhibits the ATPase activity to 48%); Pyrococcus furiosus [Chen 2009]
- AMP-PNP (2 mM, 90% inhibition); Allochromatium vinosum [Torres-Ruiz 1992]
- arsenic (arsenic inhibits TRiC function, required for folding of actin, tubulin, and other proteins post-synthesis); Saccharomyces cerevisiae [Pan 2010]
- ATP (addititon of ATP impaired the ability of wild-type chaperonin to protect citrate synthase from thermal aggregation); Thermococcus sp. [Kanzaki 2008]
- ATP (high ATP concentrations causes release of bound substrate); Escherichia coli BL21 [BRENDA reference 699544]
- ATP (inhibitis RNA binding and processing by the enzyme); Saccharolobus solfataricus [Ruggero 1998]
- ATP-gammaS (complete inhibition of ATPase activity); Bos taurus [Meyer 2003]
- beryllium fluoride (BeFx); Thermococcus sp. [Yoshida 2007]
- Cpn10; Cereibacter sphaeroides [Terlesky K.C.; Tabita 1991]
- Cpn10 (60% inhibition of authentic Cpn60, 40% inhibition of recombinant Cpn60); Acetivibrio thermocellus [Cross 1996]
- Cpn10 (90% inhibition with a slight molar excess); Allochromatium vinosum [Torres-Ruiz 1992]
- Dicyclohexylcarbodiimide (0.1 mM, 43% inhibition); Thermus thermophilus [Taguchi H.; Konishi 1991]
- EC3016 (inhibits ATPase activity of mutant I493C); Escherichia coli [Chapman 2009]
- EDTA; Thermoplasma acidophilum [Noi 2009]
- EDTA (removing of Mg2+, complete inhibition); Escherichia coli [Todd 1994]
- GroES; Escherichia coli [Todd 1994]
- GroES (50% inhibition, 0.001 mM refolded GroES oligomer); Escherichia coli [Higurashi 1999]
- GroES (guanidinium chloride concentrations higher than 60 mM relieve inhibition in the absence of KCl); Escherichia coli [Todd 1995]
- GroES (inhibition between 25°C and 49°C, no inhibition at 52°C or above); Escherichia coli [Mendoza 1996]
- GroESx (approx. 40% inhibition above a molar ratio of 1 to 1); Amoeba proteus [Jung 2001]
- Guanidinium chloride (20% inhibition with 150 mM guanidinium chloride in the presence of 100 mM KCl, 80% inhibition with 1 mM KCl); Escherichia coli [Todd 1995]
- KCl (50-500 mM, stimulates ATPase activity. ATPase activity decreases significantly at higher KCl concentrations (1-2 M)); Pyrococcus furiosus [Luo 2009]
- Mg2+ (inhibits the phosphorylation of enzyme during hydrolysis); Saccharolobus solfataricus [Knapp 1994]
- MgADP (50% inhibition at 0.205 mM); Escherichia coli [Diamant 1995]
- Mn2+ (25% reversible inhibition of Mg-ATPase activity); Escherichia coli [Diamant 1995]
- MnADP (50% inhibition at 0.036 mM); Escherichia coli [Diamant 1995]
- N-[4-(4-amino-1-tert-butyl-1H-pyrazolo[3,4-d]pyrimidin-3-yl)phenyl]cyclopentanecarboxamide (specifically blocks ATP binding and hydrolysis); Escherichia coli [Chapman 2008]
- N-ethylmaleimide (0.1 mM, 32% inhibition); Thermus thermophilus [Taguchi H.; Konishi 1991]
- Na+ (ATPase activity is a little lower in the presence of 0.3 M Na+ plus 0.3 M K+, than in the presence of 0.3 M K+ alone); Pyrococcus furiosus [Chen 2009]
- Na+ (approx. 40% inhibition at 20 mM, 93% inhibition at 100 mM); Methanococcus maripaludis [Kusmierczyk 2003b]
- Na2SO3 (200 mM, 86% inhibition); Thermus thermophilus [Taguchi H.; Konishi 1991]
- NaCl (50% inhibition with 150 mM); Escherichia coli [Todd 1995]
- NaCl (approx. 50% inhibition of CTT complex at 200 mM, approx. 80% inhibition at 800 mM); Haloferax volcanii [Large 2002]

KM:
- GroEL:GroES stoichiometry calculation. The GroEL/ES system is allosterically regulated with positive cooperativity of ATP binding and hydrolysis within rings and negative cooperativity between rings; Escherichia coli [Haldar 2015]
- cooperative effect in ATP hydrolysis, Hill coefficient is estimated at 3.56; Escherichia coli [Inobe 2001]
- cooperativity in GroEL, an allosteric enzyme complex, kinetic analysis, overview. Structural basis of negative cooperativity between rings. GroES is an allosteric effector of ATP hydrolysis; Escherichia coli [Saibil 2013]
- kinetic model for allosteric transitions in GroEL and substrate protein folding and aggregation; Escherichia coli [Tehver 2008]
- positive intraring cooperativity of ATP is suggested; Methanococcus maripaludis [Kusmierczyk 2003b]
- 0.007 mM for ATP (50 mM K+); Escherichia coli [Viitanen 1990]
- 0.015 mM for ATP (wild type enzyme, with rhamnose dehydrogenase as protein substrate, at pH 7.5 and 55°C); Thermoplasma acidophilum [Shoemark 2018]
- 0.072 mM for ATP (at 100 mM KCl, at pH and 25°C); Pseudomonas phage EL [Bracher 2020]
- 0.082 mM for ATP (mutant enzyme D94A, with rhamnose dehydrogenase as protein substrate, at pH 7.5 and 55°C); Thermoplasma acidophilum [Shoemark 2018]
- 0.1 mM for ATP; Pisum sativum [Viitanen 1995]
- 0.115 mM for ATP; Bos taurus [Kubota 1995]
- 0.285 mM for ATP (mutant enzyme D93K, with rhamnose dehydrogenase as protein substrate, at pH 7.5 and 55°C); Thermoplasma acidophilum [Shoemark 2018]
- 0.68 mM for ATP (at 10 mM KCl, at pH and 25°C); Pseudomonas phage EL [Bracher 2020]
- 0.74 mM for ATP (pH 7.5, 85°C); Pyrococcus furiosus [Chen 2009]

Enzyme: EC 5.6.1.7: chaperonin ATPase.

References:
[Higurashi 1999] Higurashi, T.; Nosaka, K.; Mizobata, T.; Nagai, J.; Kawata, Y. Unfolding and refolding of Escherichia coli chaperonin GroES is expressed by a three-state model (1999), J. Mol. Biol., 291, 703-713.
[Ranson 1998] Ranson, N.A.; White, H.E.; Saibil, H.R. Chaperonins (1998), Biochem. J., 333, 233-242.
[Mendoza 1996] Mendoza, J.A.; Warren, T.; Dulin, P. The ATPase activity of chaperonin GroEL is highly stimulated at elevated temperatures (1996), Biochem. Biophys. Res. Commun., 229, 271-274.
[Cross 1996] Cross, S.J.; Cirulea, A.; Poomputsa, K.; Romaniec, M.P.; Freedman, R.B. Thermostable chaperonin from Clostridium thermocellum (1996), Biochem. J., 316, 615-622.
[Kubota 1995] Kubota, H.; Hynes, G.; Willison, K. the chaperonin containing t-complex polypeptide 1 (TCP-1). Multisubunit machinery assisting in protein folding and assembly in the eukaryotic cytosol (1995), Eur. J. Biochem., 230, 3-16.
[Diamant 1995] Diamant, S.; Azem, A.; Weiss, C.; Gouloubinoff, P. Effect of free and ATP-bound magnesium and manganese ions on the ATPase activity of chaperonin GroEL (1995), Biochemistry, 34, 273-277.
[Viitanen 1995] Viitanen, P.V.; Schmidt, M.; Buchner, J.; Suzuki, T.; Vierling, E.; Dickson, R.; Lorimer, G.H.; Gatenby, A.; Soll, J. Functional characterization of the higher plant chloroplast chaperonins (1995), J. Biol. Chem., 270, 18158-18164.
[Todd 1995] Todd, M.J.; Lorimer, G.H. Stability of the asymmetric Escherichia coli chaperonin complex (1995), J. Biol. Chem., 270, 5388-5394.
[Truscott 1994] Truscott, K.N.; Hoj, P.B.; Scopes, R.K. Purification and characterization of chaperonin 60 and chaperonin 10 from the anaerobic thermophile Thermoanaerobacter brockii (1994), Eur. J. Biochem., 222, 277-284.
[Gao 1994] Gao, Y.; Melki, R.; Walden, P.D.; Lewis, S.A.; Ampe, C.; Rommelaere, H.; Vandekerckhove, J.; Cowan, N.J. A novel cochaperonin that modulates the ATPase activity of cytoplasmic chaperonin (1994), J. Cell Biol., 125, 989-996.
[Todd 1994] Todd, M.J.; Viitanen, P.V.; Lorimer, G.H. Dynamics of the cochaperonin ATPase cycle: implications for facilitated protein folding (1994), Science, 265, 659-666.
[Torres-Ruiz 1992] Torres-Ruiz, J.A.; McFadden, B.A. Purification and characterization of chaperonin 10 from Chromatium vinosum (1992), Arch. Biochem. Biophys., 295, 172-179.
[Taguchi H.; Konishi 1991] Taguchi H.; Konishi, J.; Ishi, N.; Yoshida, M. A chaperonin from a thermophilic bacterium, Thermus thermophilus, that controls refoldings of several thermophilic enzymes (1991), J. Biol. Chem., 266, 22411-22418.
[Terlesky K.C.; Tabita 1991] Terlesky K.C.; Tabita, F.R. Purification and characterization of the chaperonin 10 and chaperonin 60 proteins from Rhodobacter sphaeroides (1991), Biochemistry, 30, 8181-8186.
[Viitanen 1990] Viitanen, P.V.; Lubben, T.H.; Reed, J.; Goloubinoff, P.; O'Keefe, D.P.; Lorimer, G.H. Chaperonin-facilitated refolding of ribulosebisphosphate carboxylase and ATP hydrolysis by chaperonin 60 (groel) are K+ dependent (1990), Biochemistry, 29, 5665-5671.
[Inobe 2001] Inobe, T.; Makio, T.; Takasu-Ishikawa, E.; Terada, T.P.; Kuwajima, K. Nucleotide binding to the chaperonin GroEL: non-cooperative binding of ATP analogs and ADP, and cooperative effect of ATP (2001), Biochim. Biophys. Acta, 1545, 160-173.
[Melkani 2003] Melkani, G.C.; Zardeneta, G.; Mendoza, J.A. The ATPase activity of GroEL is supported at high temperatures by divalent cations that stabilize its structure (2003), BioMetals, 16, 479-484.
[Meyer 2003] Meyer, A.S.; Gillespie, J.R.; Walther, D.; Millet, I.S.; Doniach, S.; Frydman, J. Closing the folding chamber of the eukaryotic chaperonin requires the transition state of ATP hydrolysis (2003), Cell, 113, 369-381.
[Large 2002] Large, A.T.; Kovacs, E.; Lund, P.A. Properties of the chaperonin complex from the halophilic archaeon Haloferax volcanii (2002), FEBS Lett., 532, 309-312.
[Kusmierczyk 2003b] Kusmierczyk, A.R.; Martin, J. Nested cooperativity and salt dependence of the ATPase activity of the archaeal chaperonin Mm-cpn (2003), FEBS Lett., 547, 201-204.
[Jung 2001] Jung, G.H.; Ahn, T.I. Purification and characterization of the GroESLx chaperonins from the symbiotic X-bacteria in Amoeba proteus (2001), Protein Expr. Purif., 23, 459-467.
[Figueiredo 2004] Figueiredo, L.; Klunker, D.; Ang, D.; Naylor, D.J.; Kerner, M.J.; Georgopoulos, C.; Hartl, F.U.; Hayer-Hartl, M. Functional characterization of an archaeal GroEL/GroES chaperonin system: significance of substrate encapsulation (2004), J. Biol. Chem., 279, 1090-1099.
[Ruggero 1998] Ruggero, D.; Ciammaruconi, A.; Londei, P. The chaperonin of the archaeon Sulfolobus solfataricus is an RNA-binding protein that participates in ribosomal RNA processing (1998), EMBO J., 17, 3471-3477.
[Knapp 1994] Knapp, S.; Schmidt-Krey, I.; Hebert, H.; Bergman, T.; Jörnvall, H.; Ladenstein, R. The molecular chaperonin TF55 from the thermophilic archaeon Sulfolobus solfataricus. A biochemical and structural characterization (1994), J. Mol. Biol., 242, 397-407.
[Guagliardi 1994] Guagliardi, A.; Cerchia, L.; Bartolucci, S.; Rossi, M. The chaperonin from the archaeon Sulfolobus solfataricus promotes correct refolding and prevents thermal denaturation in vitro (1994), Protein Sci., 3, 1436-1443.
[Melkani 2008] Melkani, G.C.; Sielaff, R.L.; Zardeneta, G.; Mendoza, J.A. Divalent cations stabilize GroEL under conditions of oxidative stress (2008), Biochem. Biophys. Res. Commun., 368, 625-630.
[Yoshida 2007] Yoshida, T.; Iizuka, R.; Itami, K.; Yasunaga, T.; Sakuraba, H.; Ohshima, T.; Yohda, M.; Maruyama, T. Comparative analysis of the protein folding activities of two chaperonin subunits of Thermococcus strain KS-1: the effects of beryllium fluoride (2007), Extremophiles, 11, 225-235.
[Hongo 2006] Hongo, K.; Hirai, H.; Uemura, C.; Ono, S.; Tsunemi, J.; Higurashi, T.; Mizobata, T.; Kawata, Y. A novel ATP/ADP hydrolysis activity of hyperthermostable group II chaperonin in the presence of cobalt or manganese ion (2006), FEBS Lett., 580, 34-40.
[Danziger 2006] Danziger, O.; Shimon, L.; Horovitz, A. Glu257 in GroEL is a sensor involved in coupling polypeptide substrate binding to stimulation of ATP hydrolysis (2006), Protein Sci., 15, 1270-1276.
[Chapman 2009] Chapman, E.; Farr, G.W.; Furtak, K.; Horwich, A.L. A small molecule inhibitor selective for a variant ATP-binding site of the chaperonin GroEL (2009), Bioorg. Med. Chem. Lett., 19, 811-813.
[Hirai 2008] Hirai, H.; Noi, K.; Hongo, K.; Mizobata, T.; Kawata, Y. Functional characterization of the recombinant group II chaperonin alpha from Thermoplasma acidophilum (2008), J. Biochem., 143, 505-515.
[Kanzaki 2008] Kanzaki, T.; Iizuka, R.; Takahashi, K.; Maki, K.; Masuda, R.; Sahlan, M.; Yebenes, H.; Valpuesta, J.M.; Oka, T.; Furutani, M.; Ishii, N.; Kuwajima, K.; Yohda, M. Sequential action of ATP-dependent subunit conformational change and interaction between helical protrusions in the closure of the built-in lid of group II chaperonins (2008), J. Biol. Chem., 283, 34773-34784.
[Tehver 2008] Tehver, R.; Thirumalai, D. Kinetic model for the coupling between allosteric transitions in GroEL and substrate protein folding and aggregation (2008), J. Mol. Biol., 377, 1279-1295.
[BRENDA reference 699544] BRENDA reference 699544 
[Grason 2008] Grason, J.P.; Gresham, J.S.; Lorimer, G.H. Setting the chaperonin timer: a two-stroke, two-speed, protein machine (2008), Proc. Natl. Acad. Sci. USA, 105, 17339-17344.
[Chapman 2008] Chapman, E.; Farr, G.W.; Fenton, W.A.; Johnson, S.M.; Horwich, A.L. Requirement for binding multiple ATPs to convert a GroEL ring to the folding-active state (2008), Proc. Natl. Acad. Sci. USA, 105, 19205-19210.
[Chaudhuri 2009] Chaudhuri, T.K.; Verma, V.K.; Maheshwari, A. GroEL assisted folding of large polypeptide substrates in Escherichia coli: Present scenario and assignments for the future (2009), Prog. Biophys. Mol. Biol., 99, 42-50.
[Luo 2009] Luo, H.; Laksanalamai, P.; Robb, F.T. An exceptionally stable group II chaperonin from the hyperthermophile Pyrococcus furiosus (2009), Arch. Biochem. Biophys., 486, 12-18.
[Noi 2009] Noi, K.; Hirai, H.; Hongo, K.; Mizobata, T.; Kawata, Y. A potentially versatile nucleotide hydrolysis activity of group II chaperonin monomers from Thermoplasma acidophilum (2009), Biochemistry, 48, 9405-9415.
[Chen 2009] Chen, H.Y.; Tan, X.L.; Lu, J.; Zhang, C.X.; Zhang, Y.; Yang, S.L. Characterization of ATPase activity of class II chaperonin from the hyperthermophilic archaeon Pyrococcus furiosus (2009), Biotechnol. Lett., 31, 1753-1758.
[Pan 2010] Pan, X.; Reissman, S.; Douglas, N.R.; Huang, Z.; Yuan, D.S.; Wang, X.; McCaffery, J.M.; Frydman, J.; Boeke, J.D. Trivalent arsenic inhibits the functions of chaperonin complex (2010), Genetics, 186, 725-734.
[McCormack 2009] McCormack, E.A.; Altschuler, G.M.; Dekker, C.; Filmore, H.; Willison, K.R. Yeast phosducin-like protein 2 acts as a stimulatory co-factor for the folding of actin by the chaperonin CCT via a ternary complex (2009), J. Mol. Biol., 391, 192-206.
[Kim 2010] Kim, S.Y.; Miller, E.J.; Frydman, J.; Moerner, W.E. Action of the chaperonin GroEL/ES on a non-native substrate observed with single-molecule FRET (2010), J. Mol. Biol., 401, 553-563.
[Cun 2010] Cun, S.; Sun, H. A zinc-binding site by negative selection induces metallodrug susceptibility in an essential chaperonin (2010), Proc. Natl. Acad. Sci. USA, 107, 4943-4948.
[Chen 2011] Chen, J.; Makabe, K.; Nakamura, T.; Inobe, T.; Kuwajima, K. Dissecting a bimolecular process of MgATP2- binding to the chaperonin GroEL (2011), J. Mol. Biol., 410, 343-356.
[Tan 2015] Tan, L.; Hu, M.; Yu, S.; Wang, X.; Lu, F.; Liu, F.; Qiu, X.; Song, C.; Sun, Y.; Ding, C. Characterization of the chaperonin GroEL in Mycoplasma gallisepticum (2015), Arch. Microbiol., 197, 235-244.
[Illingworth 2015] Illingworth, M.; Salisbury, J.; Li, W.; Lin, D.; Chen, L. Effective ATPase activity and moderate chaperonin-cochaperonin interaction are important for the functional single-ring chaperonin system (2015), Biochem. Biophys. Res. Commun., 466, 15-20.
[Melkani 2012] Melkani, G.C.; Sielaff, R.; Zardeneta, G.; Mendoza, J.A. Interaction of oxidized chaperonin GroEL with an unfolded protein at low temperatures (2012), Biosci. Rep., 32, 299-303.
[Skjaerven 2015] Skjaerven, L.; Cuellar, J.; Martinez, A.; Valpuesta, J.M. Dynamics, flexibility, and allostery in molecular chaperonins (2015), FEBS Lett., 589, 2522-2532.
[Koike-Takeshita 2014] Koike-Takeshita, A.; Mitsuoka, K.; Taguchi, H. Asp-52 in combination with Asp-398 plays a critical role in ATP hydrolysis of chaperonin GroEL (2014), J. Biol. Chem., 289, 30005-30011.
[Saibil 2013] Saibil, H.R.; Fenton, W.A.; Clare, D.K.; Horwich, A.L. Structure and allostery of the chaperonin GroEL (2013), J. Mol. Biol., 425, 1476-1487.
[Haldar 2015] Haldar, S.; Gupta, A.J.; Yan, X.; Milicic, G.; Hartl, F.U.; Hayer-Hartl, M. Chaperonin-assisted protein folding: relative population of asymmetric and symmetric GroEL:GroES complexes (2015), J. Mol. Biol., 427, 2244-2255.
[Dalton 2015] Dalton, K.M.; Frydman, J.; Pande, V.S. The dynamic conformational cycle of the group I chaperonin C-termini revealed via molecular dynamics simulation (2015), PLoS ONE, 10, e0117724.
[Hayer-Hartl 2016] Hayer-Hartl, M.; Bracher, A.; Hartl, F.U. The GroEL-GroES chaperonin machine: a nano-cage for protein folding (2016), Trends Biochem. Sci., 41, 62-76.
[Semenyuk 2015] Semenyuk, P.I.; Orlov, V.N.; Kurochkina, L.P. Effect of chaperonin encoded by gene 146 on thermal aggregation of lytic proteins of bacteriophage EL Pseudomonas aeruginosa (2015), Biochemistry (Moscow), 80, 172-179 .
[Yan 2018] Yan, X.; Shi, Q.; Bracher, A.; Milicic, G.; Singh, A.K.; Hartl, F.U.; Hayer-Hartl, M. GroEL ring separation and exchange in the chaperonin reaction (2018), Cell, 172, 605-617.e11 .
[Shoemark 2018] Shoemark, D.K.; Sessions, R.B.; Brancaccio, A.; Bigotti, M.G. Intraring allostery controls the function and assembly of a hetero-oligomeric class II chaperonin (2018), FASEB J., 32, 2223-2234 .
[Illingworth 2017] Illingworth, M.; Hooppaw, A.J.; Ruan, L.; Fisher, D.J.; Chen, L. Biochemical and genetic analysis of the Chlamydia GroEL chaperonins (2017), J. Bacteriol., 199, e00844-16 .
[Yamamoto 2016] Yamamoto, D.; Ando, T. Chaperonin GroEL-GroES functions as both alternating and non-alternating engines (2016), J. Mol. Biol., 428, 3090-3101 .
[Mao 2015] Mao, J.; Chi, W.; Ouyang, M.; He, B.; Chen, F.; Zhang, L. PAB is an assembly chaperone that functions downstream of chaperonin 60 in the assembly of chloroplast ATP synthase coupling factor 1 (2015), Proc. Natl. Acad. Sci. USA, 112, 4152-4157 .
[Wang 2018] Wang, X.; Chen, H.; Lu, X.; Chi, H.; Li, S.; Huang, F. Probing the interaction mechanisms between transmembrane peptides and the chaperonin GroEL with fluorescence anisotropy (2018), Spectrochim. Acta A.Mol. Biomol. Spectrosc., 194, 1-7 .
[Boshoff 2015] Boshoff, A. Chaperonin-co-chaperonin interactions (2015), Subcell. Biochem., 78, 153-178 .
[Zhao 2018a] Zhao, Q.; Liu, C. Chloroplast chaperonin An intricate protein folding machine for photosynthesis (2018), Front. Mol. Biosci., 4, 98.
[Puri 2019] Puri, S.; Chaudhuri, T.K. Improvement of structural stability and functional efficiency of chaperonin GroEL mediated by mixed salt (2019), Int. J. Biol. Macromol., 129, 792-798.
[Singh 2020] Singh, A.K.; Balchin, D.; Imamoglu, R.; Hayer-Hartl, M.; Hartl, F.U. Efficient catalysis of protein folding by GroEL/ES of the obligate chaperonin substrate MetF (2020), J. Mol. Biol., 432, 2304-2318.
[Bracher 2020] Bracher, A.; Paul, S.S.; Wang, H.; Wischnewski, N.; Hartl, F.U.; Hayer-Hartl, M. Structure and conformational cycle of a bacteriophage-encoded chaperonin (2020), PLoS ONE, 15, e0230090.